Organism: Homo sapiens

Complexes listed under this subunit:
1. [this subunit] x4 [PDB; PDB:5tf5, PDB:2r2n, PDB:2vgz, PDB:3dc1, PDB:6t8p, PDB:4ge9, PDB:4geb, PDB:2qlr]

Subunit: AADAT